Organism: Bacillus subtilis 168
Source: SubtiWiki functional category

Genes and their functions:
- galE (BSU_38860): galactose utilization
   product: UDP glucose 4-epimerase
   EC: 5.1.3.2
   reaction: UDP-α-D-galactose => UDP-α-D-glucose (according to UniProt)
- galK (BSU_38200): galactose utilization
   product: galactokinase
   EC: 2.7.1.6
   reaction: α-D-galactose + ATP => ADP + α-D-galactose 1-phosphate + H+ (according to UniProt)
   localization: cytoplasm (according to Swiss-Prot)
- galM (BSU_18360): unknown
   product: aldose-1-epimerase (mutarotase)
   reaction: aldose-1-epimerase (mutarotase) [PMID 19758330]; α-D-glucose => β-D-glucose (according to UniProt)
   localization: secreted (according to Swiss-Prot)
- galT (BSU_38190): galactose utilization
   product: galactose-1-phosphate uridylyltransferase
   EC: 2.7.7.12
   reaction: α-D-galactose 1-phosphate + UDP-α-D-glucose => α-D-glucose 1-phosphate + UDP-α-D-galactose (according to UniProt)
   localization: cytoplasm (according to Swiss-Prot)

This is the category Utilization of galactose

Parent categories: Metabolism > Carbon metabolism > Utilization of specific carbon sources
